PtsI - his 189 phosphorylated (Phosphoenolpyruvate synthase, ppsA, UniProt Q02KR1)

Organism: Pseudomonas aeruginosa UCBPP-PA14
EC: 2.7.9.2
Copies in the complex: 2

Function:
Catalyzes the phosphorylation of pyruvate to phosphoenolpyruvate.